# RB1-HDAC1-BRG1 complex

Organism: Homo sapiens
Source: CORUM
Purification: anti tag coimmunoprecipitation
Reference: PMID 10778858

Rb forms a repressor containing histone deacetylase (HDAC) and the hSWI/SNF nucleosome remodeling complex, which inhibits transcription of genes for cyclins E and A and arrests cells in the G1 phase of the cell cycle.

Subunits (3):
- HDAC1 (histone deacetylase 1): Histone deacetylase 1
- RB1 (RB transcriptional corepressor 1): Retinoblastoma-associated protein
- SMARCA4 (SWI/SNF related BAF chromatin remodeling complex subunit ATPase 4): Transcription activator BRG1

Functions: nucleus; DNA topological change; negative regulation of DNA-templated transcription; chromosome organization; regulation of cell cycle
